Reaction: D-mannose (MNXM1364107) + dATP (MNXM286) = alpha-D-mannose 6-phosphate (MNXM1364108) + H(+) (MNXM1) + dADP (MNXM735047)
Mass and charge balanced.

The same reaction in each source database:
- BiGG: DADP C10H12N5O9P2 + H+ + D-Mannose 6-phosphate = DATP C10H12N5O12P3 + D-Mannose
- KEGG: dATP + D-Mannose <=> dADP + D-Mannose 6-phosphate
- ModelSEED: dATP + D-Mannose = H+ + dADP + D-mannose-6-phosphate

Names: Glycolysis / Glyconeogenesis; dATP:D-mannose 6-phosphotransferase; R01330; hexokinase
EC numbers: 2.7.1.1 (hexokinase)
Source identifiers: BiGG r0361, KEGG R01330, ModelSEED rxn00978
MetaNetX MNXR146780
